NSC606985
Homo sapiens, Comparative Toxicogenomics Database, MeSH C514334

NSC606985 results in decreased expression of protein:
- CEBPA (PMID 19662097)
- HNRNPK (PMID 19747914)

NSC606985 results in increased activity of protein:
- CASP3 (PMID 19662097)

NSC606985 results in decreased expression of mRNA:
- CEBPA (PMID 19662097)

NSC606985 results in increased degradation of protein:
- CEBPA (PMID 19662097)

NSC606985 results in increased ubiquitination of protein:
- CEBPA (PMID 19662097)

NSC606985 results in increased cleavage of protein:
- PARP1 (PMID 19747914)

Interactions in context:
- Bortezomib promotes the reaction [NSC606985 results in increased activity of CASP3 protein] (PMID 19662097)
- NSC606985 results in increased cleavage of and results in increased activity of CASP3 protein (PMID 19747914)
- rottlerin inhibits the reaction [NSC606985 results in increased activity of CASP3 protein] (PMID 19662097)
- benzyloxycarbonylleucyl-leucyl-leucine aldehyde inhibits the reaction [NSC606985 results in decreased expression of CEBPA protein] (PMID 19662097)
- Bortezomib inhibits the reaction [NSC606985 results in decreased expression of CEBPA protein] (PMID 19662097)
- epoxomicin inhibits the reaction [NSC606985 results in decreased expression of CEBPA protein] (PMID 19662097)
- rottlerin inhibits the reaction [NSC606985 results in decreased expression of CEBPA protein] (PMID 19662097)
- rottlerin inhibits the reaction [NSC606985 results in increased ubiquitination of CEBPA protein] (PMID 19662097)
- benzoylcarbonyl-aspartyl-glutamyl-valyl-aspartyl-fluoromethyl ketone inhibits the reaction [NSC606985 results in decreased expression of HNRNPK protein] (PMID 19747914)
- benzyloxycarbonylleucyl-leucyl-leucine aldehyde inhibits the reaction [NSC606985 results in decreased expression of HNRNPK protein] (PMID 19747914)
- PRKCD protein affects the reaction [NSC606985 results in decreased expression of HNRNPK protein] (PMID 19747914)
- PRKCD protein affects the reaction [NSC606985 results in increased cleavage of HNRNPK protein] (PMID 19747914)
- rottlerin inhibits the reaction [NSC606985 results in decreased expression of HNRNPK protein] (PMID 19747914)
- benzyloxycarbonylleucyl-leucyl-leucine aldehyde promotes the reaction [NSC606985 results in increased activity of and results in increased cleavage of PRKCD protein] (PMID 19662097)
- Bortezomib promotes the reaction [NSC606985 results in increased activity of and results in increased cleavage of PRKCD protein] (PMID 19662097)
- NSC606985 results in increased cleavage of and results in increased activity of PRKCD protein (PMID 19662097, 19747914)
- rottlerin inhibits the reaction [NSC606985 results in increased activity of and results in increased cleavage of PRKCD protein] (PMID 19662097)
